EC 1.14.19.74: (+)-piperitol/(+)-sesamin synthase (BRENDA)
Synonyms: (+)-piperitol/(+)-sesamin synthase, CYP81Q1, CYP81Q1 protein, CYP81Q2, CYP81Q2 protein, piperitol synthase, PSS, sesamin synthase, SiP189
MetaCyc pathways: sesamin biosynthesis

Protein in Sesamum indicum: CYP81Q1 (Q33DY0) [Noguchi 2014, Ono 2006]
Natural substrates and products in Sesamum indicum: (+)-pinoresinol + [reduced NADPH-hemoprotein reductase] + O2 -> (+)-piperitol + [oxidized NADPH-hemoprotein reductase] + 2 H2O [Noguchi 2014, Ono 2006]; (+)-piperitol + [reduced NADPH-hemoprotein reductase] + O2 -> (+)-sesamin + [oxidized NADPH-hemoprotein reductase] + 2 H2O [Noguchi 2014, Ono 2006]
Substrates and products in Sesamum indicum: no activity with (+)-phylligenin, (+)-epipinoresinol, (+)-pinoresinol 4'-O-glucoside, (+)-pinoreinol monomethylether, (+)-kobusin, (+)-syringaresinol, (-)-syringaresinol, (-)-lariciresinol, (-)-pinoresinol, (-)-matairesinol or (+)-sesamolinol [Noguchi 2014]; the enzyme does not catalyze (+)-sesamolin biosynthesis from (+)-sesamolinol [Ono 2006]
Cofactors in Sesamum indicum: cytochrome P-450 (a cytochrome P-450 (heme-thiolate) protein) [Noguchi 2014, Ono 2006]
Inhibitors (-) in Sesamum indicum: (+)-kobusin [Noguchi 2014]; (+)-pinoresinol [Noguchi 2014]; 5-[(1S,3aS,4R,6aR)-4-(1,3-benzodioxol-5-yl)tetrahydro-1H,3H-furo[3,4-c]furan-1-yl]-2-methoxyphenol [Noguchi 2014]; no inhibition by (+)-epipinoresinol and (-)-pinoresinol [Noguchi 2014]
Ki in Sesamum indicum: 0.0198 mM for 5-[(1S,3aS,4R,6aR)-4-(1,3-benzodioxol-5-yl)tetrahydro-1H,3H-furo[3,4-c]furan-1-yl]-2-methoxyphenol (pH and temperature not specified in the publication) [Noguchi 2014]
KM in Sesamum indicum: 0.0102 mM for (+)-pinoresinol (pH 7.4, 30°C) [Ono 2006]; 0.0117 mM for (+)-piperitol (pH 7.4, 30°C) [Ono 2006]
Function in Sesamum indicum: metabolism (the enzyme is involved in furofuran lignan biosynthesis) [Ono 2006]
Expression in Sesamum indicum: up-regulated (expressed substantially in the later phases of seed development and then decreases before seed maturation is complete) [Ono 2006]
Localisation in Sesamum indicum: endoplasmic reticulum (cytoplasmic surface) [Ono 2006]
Source tissue in Sesamum indicum: leaf [Ono 2006]; the enzyme is not expressed in petals, or stems [Ono 2006]; seed (expressed substantially in the later phases of seed development and then decreases before seed maturation is complete) [Ono 2006]
Variants in Sesamum indicum: A308S (the mutant enzyme exhibits comparable substrate specificity (Km) to those of wild-type, and its catalytic activity (kcat) is moderately decreased to approximately one-third of wild-type value) [Noguchi 2014]; A308T (compared to those of wild-type enzyme, the Km-value is increased to 6fold and the kcat is decreased to approximately 52fold) [Noguchi 2014]
Subunits in Sesamum indicum: x * 50000, SDS-PAGE [Noguchi 2014]
Molecular weight in Sesamum indicum: 50000 Da (SDS-PAGE) [Noguchi 2014]
Cloning in Sesamum indicum: heterologous expression of wild-type enzyme and mutant enzymes A308S and A308T in Sf-9 cells [Noguchi 2014]; expressed heterologously in yeast [Ono 2006]
Names used in Sesamum indicum: CYP81Q1 [Noguchi 2014]; (+)-piperitol/(+)-sesamin synthase [Ono 2006]; CYP81Q1 protein [Ono 2006]; PSS [Ono 2006]; SiP189 [Ono 2006]

Protein in Sesamum radiatum: CYP81Q2 (Q33DX9) [Ono 2006]
Natural substrates and products in Sesamum radiatum: (+)-pinoresinol + [reduced NADPH-hemoprotein reductase] + O2 -> (+)-piperitol + [oxidized NADPH-hemoprotein reductase] + 2 H2O [Ono 2006]; (+)-piperitol + [reduced NADPH-hemoprotein reductase] + O2 -> (+)-sesamin + [oxidized NADPH-hemoprotein reductase] + 2 H2O [Ono 2006]
Substrates and products in Sesamum radiatum: neither (+)-sesamolinol nor (+)-phillygenin is used as substrate [Ono 2006]
Cofactors in Sesamum radiatum: cytochrome P-450 (a cytochrome P-450 (heme-thiolate) protein) [Ono 2006]
Function in Sesamum radiatum: metabolism (the enzyme is involved in furofuran lignan biosynthesis) [Ono 2006]
Localisation in Sesamum radiatum: endoplasmic reticulum (cytoplasmic surface) [Ono 2006]
Source tissue in Sesamum radiatum: the enzyme is not expressed in leaves, stems, seed pods, or flowers [Ono 2006]; seed [Ono 2006]
Cloning in Sesamum radiatum: expressed heterologously in yeast [Ono 2006]
Names used in Sesamum radiatum: (+)-piperitol/(+)-sesamin synthase [Ono 2006]; CYP81Q2 protein [Ono 2006]; PSS [Ono 2006]

References:
[Noguchi 2014] Noguchi, A.; Horikawa, M.; Murata, J.; Tera, M.; Kawai, Y.; Ishiguro, M.; Umezawa, T.; Mizutani, M.; Ono, E. Mode-of-action and evolution of methylenedioxy bridge forming P450s in plant specialized metabolism (2014), Plant Biotechnol., 31, 493-503 .
[Ono 2006] Ono, E.; Nakai, M.; Fukui, Y.; Tomimori, N.; Fukuchi-Mizutani, M.; Saito, M.; Satake, H.; Tanaka, T.; Katsuta, M.; Umezawa, T.; Tanaka, Y. Formation of two methylenedioxy bridges by a Sesamum CYP81Q protein yielding a furofuran lignan, (+)-sesamin (2006), Proc. Natl. Acad. Sci. USA, 103, 10116-10121 .